Gene regulatory network modelling somitogenesis
Bos taurus pathway, WikiPathways WP3216
This pathway was inferred from Homo sapiens pathway WP2854 with a 100.0% conversion rate.
Classified as: regulatory pathway

Reaction scheme of the proposed gene regulatory network (GRN).

The scheme details the full GRN for one cell and part of a neighboring cell for those reactions that involve ligand-receptor interactions like in Delta-Notch signaling or input from the Fgf8 or Wnt3a signal transduction pathways. Color-coded circular areas for each gene symbolize mRNA and protein. For fast changing gene products the transport of mRNA or protein between cytoplasm and nucleus or between cytoplasm and membrane is explicitly simulated, which is indicated by dividing each half-area of the circle again. Regulatory interactions are shown as activating or repressing arrows. Broken lines indicate that the interaction is simulated only in an even more course-grained manner than the other gene regulatory reactions. NICD, which originates through cleavage reactions following DLL1 ligand binding to the NOTCH1 receptor, was assigned a separate symbol to clarify that only the intracellular domain of the Notch receptor acts in the nucleus as a transcription (co)-factor. The (weak) modulating action of LFNG on D/N signaling is shown as dashed lines - (red for the case of inhibiting action, green for the case of a positive effect on the D/N reaction rate.) Arrows pointing to the symbol for the empty set designate decay reactions of a species. We suppressed them for all species' decays except for those decay rates that we assume as controlled by signal transduction pathways. This applies also to the removal of DLL1 and NOTCH1 from the membrane after their binding, resulting in NOTCH1 cleavage and NICD split-off.

Interactions (the order is not curated; it follows the arrows of the diagram):
1. NOTCH1 leads to HES1
2. NOTCH1 leads to HES7
3. NOTCH1 leads to degradation (inhibited by WNT3A)
4. NOTCH1 leads to MESP2
5. NOTCH1 leads to LFNG
6. HES1 inhibits HES1
7. HES1 leads to degradation (promoted by FGF8)
8. HES7 inhibits HES7
9. HES7 inhibits LFNG
10. HES7 leads to DLL1
11. MESP2 leads to RIPPLY2
12. MESP2 leads to EPHA4
13. RIPPLY2 inhibits MESP2
14. DLL1 -- NOTCH1 (inhibited by LFNG; promoted by LFNG)
15. FGF8 leads to FGF8
16. TBX6 leads to RIPPLY2
17. TBX6 leads to MESP2
18. TBX6 leads to DLL1
19. FGF8 inhibits FGF8
20. FGF8 inhibits MESP2
21. WNT3A leads to TBX6
22. WNT3A inhibits WNT3A
23. WNT3A leads to NOTCH1
24. WNT3A leads to DLL1

Genes and proteins (11): FGF8, TBX6, RIPPLY2, MESP2, EPHA4, HES7, HES1, NOTCH1, LFNG, DLL1, WNT3A

References:
- Tiedemann HB et al. (2012) From dynamic expression patterns to boundary formation in the presomitic mesoderm. PLoS Comput Biol. PMID 22761566